Organism: Caenorhabditis elegans

Components:
1. manganese(2+) (CHEBI:29035)
2. sur-6 (Serine/threonine-protein phosphatase 2A regulatory subunit sur-6, UniProt G5EDR3)
3. let-92 (Serine/threonine-protein phosphatase 2A catalytic subunit, UniProt G5EGK8)
4. paa-1 (Probable serine/threonine-protein phosphatase PP2A regulatory subunit, UniProt Q09543)

EC: 3.1.3.16
Evidence: biological system reconstruction evidence based on inference from background scientific knowledge used in manual assertion (ECO:0005547)
References: PMID 24192838, PMID 14724126, PMID 23336080, PMID 21497766, PMID 21497765

Complex: PP2A-SUR-6 phosphatase complex
Complex Portal accession: CPX-1366
Also called: Protein phosphatase 2A-SUR-6/B55 complex

Serine/threonine phosphatase complex that acts as a regulator of centriole formation during mitosis. Associates with the SAS-5-SAS-6 complex (CPX-1374) and targets it to centrioles. The dephosphorylation of sas-5 by let-92 is required for the targeting of the SAS-5-SAS-6 complex (CPX-1374) to centrioles. Furthermore, the complex positively regulates centriole duplication during early embryonic cell divisions by preventing the degradation of sas-5 and kinase zyg-1 (Q9GT24). During vulva development, may play a role in the induction of vulva cell precursors by positively regulating let-60/Ras-MAP kinase signaling, probably by promoting lin-45 (Q07292) activation. In intestinal epithelial cells, may play a role in the late secretory pathway probably by regulating the exocyst, a protein complex involved in targeting secretory vesicles to the plasma membrane.

Properties: The complex consists of a common heterodimeric core enzyme, composed of catalytic subunit let-92 (serine/threonine protein phosphatase), and constant regulatory subunit paa-1, that associates with a variety of regulatory subunits which confer distinct properties to the holoenzyme. In this complex, the core holoenzyme interacts with the regulatory subunit sur-6. Associates with the SAS-5-SAS-6 complex (CPX-1374) through interactions between sas-5 and let-92, and interactions between sas-6 and paa-1 and sur-6.

Gene Ontology: protein phosphatase type 2A complex (GO:0000159); regulation of vulval development (GO:0040028); centriole assembly (GO:0098534); phosphoprotein phosphatase activity (GO:0004721)